SMARCD3 (Homo sapiens): relations recorded in Comparative Toxicogenomics Database

SMARCD3 is affected by 2,3,7,8-tetrachlorodibenzodioxine [PMID 22574217]; FR900359 [PMID 37730182]; Selenium [PMID 19244175]; acrolein [PMID 32699268]; all-trans-retinoic acid [PMID 33167477]; alpha-pinene [PMID 32699268]; benzo[e]pyrene [PMID 30157460]; bisphenol A [PMID 31601247]; crocidolite asbestos [PMID 17331233]; cyclosporin A [PMID 20106945, 27989131]; lead(0) [PMID 28903495]; methapyrilene [PMID 30157460]; ozone [PMID 32699268]; sunitinib [PMID 31533062]; temozolomide [PMID 31758290]; urethane [PMID 28818685]; valproic acid [PMID 29154799]; volatile organic compound [PMID 32699268].